NAD de novo biosynthesis II (from tryptophan) (MetaCyc pathway)

11 reactions in ModelSEED biochemistry, ordered through shared intermediates.

1. ATP + H+ + Nicotinate ribonucleotide <=> PPi + Deamido-NAD
  ATP:nicotinamide-nucleotide adenylyltransferase, rxn02155; EC 2.7.7.1, 2.7.7.18; dG'0 -2.1 +/- 1.8 kcal/mol (dGPredictor)
2. H2O + ATP + L-Glutamine + Deamido-NAD <=> NAD + PPi + AMP + L-Glutamate + H+
  Deamido-NAD+:L-glutamine amido-ligase (AMP-forming), rxn00190; EC 6.3.5.1; dG'0 -9.3 +/- 0.8 kcal/mol (eQuilibrator)
3. CO2 + PPi + Nicotinate ribonucleotide <=> 2 H+ + PRPP + Quinolinate
  Nicotinate-nucleotide:pyrophosphate phosphoribosyltransferase (carboxylating), rxn02402; EC 2.4.2.19
4. O2 + L-Tryptophan => N-Formyl-L-kynurenine
  indoleamine 2,3-dioxygenase, rxn25059; EC 1.13.11.11, 1.13.11.52
5. H2O + N-Formyl-L-kynurenine <=> Formate + H+ + Kynurenine
  formylkynureninase, rxn19202; EC 3.5.1.9
6. NADPH + O2 + H+ + Kynurenine => H2O + NADP + 3-Hydroxykynurenine
  L-kynurenine-3-hydroxylase, rxn19994; EC 1.14.13.9
7. H2O + 3-Hydroxykynurenine => L-Alanine + H+ + 3-Hydroxyanthranilate
  3-HYDROXY-KYNURENINASE-RXN.c, rxn13182; EC 3.7.1.3; dG'0 -13.9 +/- 0.6 kcal/mol (eQuilibrator)
8. O2 + 3-Hydroxyanthranilate => 2-Amino-3-carboxymuconate semialdehyde
  3-Hydroxyanthranilate:oxygen 3,4-oxidoreductase (decyclizing), rxn01927; EC 1.13.11.6
9. 2-Amino-3-carboxymuconate semialdehyde => H2O + H+ + Quinolinate
  R04293, rxn02989
10. NADPH + O2 + H+ + L-Kynurenine => H2O + NADP + 3-Hydroxykynurenine
  Kynurenine 3-monooxygenase, rxn13171; EC 1.14.13.9
11. H2O + N-Formyl-L-kynurenine => Formate + H+ + L-Kynurenine
  unnamed reaction, rxn41825; EC 3.5.1.9

Classes: NAD Biosynthesis; NAD Metabolism; Cofactor, Prosthetic Group, Electron Carrier, and Vitamin Biosynthesis

Contained in: superpathway of NAD biosynthesis in eukaryotes

Contains: L-tryptophan degradation to 2-amino-3-carboxymuconate semialdehyde; NAD biosynthesis from 2-amino-3-carboxymuconate semialdehyde